Mapk1 (mitogen-activated protein kinase 1)
Oryctolagus cuniculus, PhosphoSitePlus kinase-substrate dataset

Notation: residue and position, then seven residues on each side, with modifiable residues in lower case

Substrates (1):
- MAP2K1 (mitogen-activated protein kinase kinase 1): T292 ETPPRPRtPGRPLsS in Pkinase (in vitro, mouse kinase)
